Reaction: H2O + 4-Trifluoromethylphenyl phosphate <-> Phosphate + 4-Trifluoromethylphenol (SABIO-RK)

Saccharomyces cerevisiae: protein-tyrosine-phosphatase (EC 3.1.3.48), CDC14 (Q00684). Source: Kinetic and Mechanistic Studies of a Cell Cycle Protein Phosphatase Cdc14 (PMID 15128740).
  H2O + 4-Trifluoromethylphenyl phosphate => 4-Trifluoromethylphenol + Phosphate
  values for wildtype, pH 7.0, 30.0 °C: kcat/Km(4-Trifluoromethylphenyl phosphate) 440 M^-1 s^-1